MIR101-2 (Homo sapiens): relations recorded in Comparative Toxicogenomics Database

MIR101-2 is affected by Lactic Acid [PMID 30851411]; sodium arsenite [PMID 34032870].